OptFlux repository model iCyp752: arsenate detoxification IV (mycothiol)
Organism: an organism that the file does not name
1 reaction and 1 gene.
The model file names no subsystems; reactions are grouped by the subsystem or pathway that their identifiers have in BiGG, VMH, KEGG or MetaCyc, so a group may be only a fragment of its pathway.

- H2O [cytosol] + ATP [cytosol] + Arsenite [cytosol] → H+ [cytosol] + ADP [cytosol] + Phosphate [cytosol] + Arsenite [periplasm]. arsenite efflux via ATP hydrolysis (periplasm) (EC 3.6.3.16), encoded by PCC8801_3600.